A biochemical reaction

[Equation]
(4E,8E)-Sphinga-4,8-dienine ceramide + 2 Ferrocytochrome b5 + Oxygen + 2 H+ <=> (4E,8E,10E)-Sphinga-4,8,10-trienine ceramide + 2 Ferricytochrome b5 + 2 H2O

[Compounds]
* H2O (C00001, H2O)
* Oxygen (C00007, O2)
* H+ (C00080, H)
* Ferricytochrome b5 (C00996)
* Ferrocytochrome b5 (C00999)
* (4E,8E)-Sphinga-4,8-dienine ceramide (C21022, C19H34NO3R)
* (4E,8E,10E)-Sphinga-4,8,10-trienine ceramide (C21023, C19H32NO3R)

[Substrate-product pairs]
* (4E,8E)-Sphinga-4,8-dienine ceramide / (4E,8E,10E)-Sphinga-4,8,10-trienine ceramide (RC03321)

The reaction described above: (4E,8E)-sphinga-4,8-dienine ceramide,ferrocytochrome b5:oxygen oxidoreductase (10,11-trans-dehydrogenating)
KEGG reaction R11006

[Enzymes]
* sphingolipid 10-desaturase (EC 1.14.19.19)

[Cross-references]
* RHEA: 46551
